Members of one enzyme class:

- ABC-type maltose transporter. D-maltose(out) + ATP + H2O = D-maltose(in) + ADP + phosphate + H(+)
- ABC-type oligosaccharide transporter. ATP + H2O + oligosaccharide-[oligosaccharide-binding protein]Side 1 = ADP + phosphate + oligosaccharideSide 2 + [oligosaccharide-binding protein]Side 1
- ABC-type beta-glucan transporter. [(1->2)-beta-D-glucosyl](n)(in) + ATP + H2O = [(1->2)-beta-D-glucosyl](n)(out) + ADP + phosphate + H(+)
- ABC-type teichoic-acid transporter. ATP + H2O + teichoic acidSide 1 = ADP + phosphate + teichoic acidSide 2
- ABC-type lipopolysaccharide transporter. ATP + H2O + lipopolysaccharideSide 1 = ADP + phosphate + lipopolysaccharideSide 2
- ABC-type lipid A-core oligosaccharide transporter. ATP + H2O + lipid A-core oligosaccharideSide 1 = ADP + phosphate + lipid A-core oligosaccharideSide 2
- ABC-type D-ribose transporter. D-ribose(out) + ATP + H2O = D-ribose(in) + ADP + phosphate + H(+)
- ABC-type D-allose transporter. D-allose(out) + ATP + H2O = D-allose(in) + ADP + phosphate + H(+)
- ABC-type D-galactofuranose transporter. D-galactofuranose(out) + ATP + H2O = D-galactofuranose(in) + ADP + phosphate + H(+)
- ABC-type D-xylose transporter. D-xylose(out) + ATP + H2O = D-xylose(in) + ADP + phosphate + H(+)
- ABC-type D-galactose transporter. D-galactose(out) + ATP + H2O = D-galactose(in) + ADP + phosphate + H(+)
- ABC-type L-arabinose transporter. L-arabinose(out) + ATP + H2O = L-arabinose(in) + ADP + phosphate + H(+)
- ABC-type D-xylose/L-arabinose transporter. (1) D-xylose(out) + ATP + H2O = D-xylose(in) + ADP + phosphate + H(+). (2) L-arabinose(out) + ATP + H2O = L-arabinose(in) + ADP + phosphate + H(+)
- ABC-type homopolymeric O-antigen exporter. ATP + a lipid-linked O antigencytosol + H2O = ADP + phosphate + a lipid-linked O antigenperiplasm

These make up enzyme class EC 7.5.2.-: Translocases > Catalysing the translocation carbohydrates and their derivatives > Linked to the hydrolysis of a nucleoside triphosphate.
